irx7 (ZFIN:ZDB-GENE-020103-1)
GO-CAM causal activity model. Organism: Danio rerio.

Annotated activities:
- irx7 acts causally upstream of or within neuron differentiation [PMID 18753621]
- irx7 acts causally upstream of or within embryonic retina morphogenesis in camera-type eye [PMID 18753621]
- irx7 acts causally upstream of or within embryonic skeletal joint development [PMID 26555055]
- irx7 acts causally upstream of or within hindbrain morphogenesis [PMID 15175248]
- irx7 acts causally upstream of or within regulation of chondrocyte differentiation [PMID 26555055]
- irx7 acts causally upstream of or within hindbrain development [PMID 19152797]
- irx7 acts causally upstream of or within retina layer formation [PMID 18753621]
- irx7 acts causally upstream of or within retina development in camera-type eye [PMID 22540019]